Ortholog: Rab effector MyRIP
KEGG ortholog K22237
Symbol: MYRIP

Functional classification:
KEGG Orthology (KO) > Brite Hierarchies > Protein families: genetic information processing > Membrane trafficking
Membrane trafficking > Exocytosis > Small GTPases and associated proteins > Rab associated proteins

Genes in model organisms:
Homo sapiens (human): MYRIP
Mus musculus (house mouse): Myrip
Rattus norvegicus (rat): Myrip
Danio rerio (zebrafish): myripa, myripb

Cross-references:
GO: 0017137

References:
El-Amraoui A et al. MyRIP, a novel Rab effector, enables myosin VIIa recruitment to retinal melanosomes. EMBO Rep 3:463-70 (2002) doi:10.1093/embo-reports/kvf090
